Dihematoporphyrin Ether
Homo sapiens, Comparative Toxicogenomics Database, MeSH D017323

Dihematoporphyrin Ether results in increased expression of protein:
- HMOX1 (PMID 16462769)
